A KEGG ortholog group

[Pathways]
  Protein processing in endoplasmic reticulum (map04141)
  Alzheimer disease (map05010)
  Parkinson disease (map05012)
  Amyotrophic lateral sclerosis (map05014)
  Pathways of neurodegeneration - multiple diseases (map05022)
  Lipid and atherosclerosis (map05417)

[Diseases]
  Achromatopsia (H00971)

[Functional classification]
  KEGG Orthology (KO) > Brite Hierarchies > Protein families: genetic information processing > Transcription factors
  Transcription factors > Eukaryotic type > Basic leucine zipper (bZIP) > CREB

The ortholog described above: cyclic AMP-dependent transcription factor ATF-6 alpha
KEGG ortholog K09054
Symbol: ATF6A

[Genes in model organisms]
  Homo sapiens (human): ATF6
  Mus musculus (house mouse): Atf6
  Drosophila melanogaster (fruit fly): Atf6
  Caenorhabditis elegans (nematode): atf-6
  Rattus norvegicus (rat): Atf6
  Danio rerio (zebrafish): atf6

[References]
  Zhu C et al. Interaction of ATF6 and serum response factor. Mol Cell Biol 17:4957-66 (1997) PMID:9271374
  Adachi Y et al. ATF6 is a transcription factor specializing in the regulation of quality control proteins in the endoplasmic reticulum. Cell Struct Funct 33:75-89 (2008) doi:10.1247/csf.07044
  Yoshida H et al. Endoplasmic reticulum stress-induced formation of transcription factor complex ERSF including NF-Y (CBF) and activating transcription factors 6alpha and 6beta that activates the mammalian unfolded protein response. Mol Cell Biol 21:1239-48 (2001) doi:10.1128/MCB.21.4.1239-1248.2001
